Causal activity model. Organism: Homo sapiens.

1. protein-lysine-acetyltransferase activity, enabled by KAT5 [PMID 29765047]
   input: LPIN1 [PMID 29765047]
   part of: positive regulation of triglyceride biosynthetic process [PMID 29765047]
   directly positively regulates (+) step 3 (LPIN1 phosphatidate phosphatase activity) [PMID 29765047]
2. NAD-dependent protein lysine deacetylase activity, enabled by SIRT1 [PMID 29765047]
   input: LPIN1 [PMID 29765047]
   part of: negative regulation of triglyceride biosynthetic process [PMID 29765047]
   directly negatively regulates (-) step 3 (LPIN1 phosphatidate phosphatase activity) [PMID 29765047]
3. phosphatidate phosphatase activity, enabled by LPIN1 [PMID 29765047]
   occurs in: endoplasmic reticulum [PMID 29765047]
   part of: triglyceride biosynthetic process [PMID 29765047]

Gene products: KAT5, LPIN1, SIRT1

Model: KAT5 involvement in triglyceride biosynthetic process (Human)